Curated chemical-gene interactions, Comparative Toxicogenomics Database
Organism: Danio rerio

The compound results in decreased expression of mRNA:
- ache, actc1a, ADARB1, adcy6a, ahr2, aldh1a2, ankha, ankrd6b, anxa13, arhgap28, arl4ab, atad5b, atf1, axin2, b3galt2, b3gnt7, bcan, bdnf, bhlhe40, bmi1a, bokb, calb2a, calm3a, camk2d2, ccn2a, ccpg1, cd82b, cdc42ep3, cdc45, cdkn1ba, cenpp, ch25h, cited2, cldn11a, cndp2, cnksr1, col1a1a, col1a1b, cotl1, cox4i2, cox6b1, cpt1b, crabp1b, ctbp2a, cyp51a1, ddc, dkk1b, dlx3b, dmrt2a, dusp2, ebp, efemp2a, efnb2b, efnb3b, ehd1a, eif5a, elovl6, elovl7a, enc1, ephx2, fabp7a, fads2, fancd2, fgf13a, fgfr3, fgfrl1a, fhl1a, fhl1b, fhl2a, fkbp1ab, fkbp5, fzd2, mid1ip1a, gadd45bb, ghrb, gng2, gpx1a, gpx1b, gstp1.2, gtpbp1, hes1, hif1an, hmgcs1, hnrnpa0b, homer1b, hoxb8b, hpca, hpse, hpse2, hsp70.3, hsp90ab1, htra1a, il1rl1, inhbaa, inka1b, insm1a, ism1, itln3, junba, kctd15b, klhl41b, krt18a.1, krt4, krt8, ldha, lef1, lhb, lmbr1l, lmnb1, lmo1, lmo4b, lnx2a, lrpprc, mbnl2, mbnl3, mcl1a, met, mgat1a, mgst1.1, mmp9, mrps33, ms4a17a.5, mtx3, mxc, myl9a, ncam2b, nckap1, neil1, nfia, nfkbiab, nog1, ntd5, ogna, olfm1b, olfml3b, optc, orc6, pak2a, pald1a, pcdh1g22, pcdh1g5, pdcd4b, pde4ba, pdgfrl, pdlim5b, pdlim7, pikfyve, PLPP2, plpp3, pola1 (PMID 20530235)
- popdc1, postnb, ppp1r10, ppp1r14aa, prdm1a, prkar1aa, prrx1b, ptbp1b, ptenb, qdpra, rab3c, rad18, rb1, rbp4, rcan3, rflna, rgs16, rgs2, rgs3a, rgs7a, rgs8, rhoq, rlbp1b, rnd3a, rpl39, rtn4rl1b, runx1, runx3, sc5d, scinla, scinlb, sdcbp, selenop, septin5a, serpinb1l3, serpinb1l4, sertad2b, sesn3, sgcb, sgk1, sgk3, sgta, sh3yl1, slc22a7b.1, slc24a3, slc25a19, slc5a12, slc6a13, slit3, smad9, smarcc1a, snai2, sox9a, spag6, spata4, spryd3, stat1b, sulf2b, sult2st1, syt4, tagln, tbx3a, tcf12, tcf4, tescb, tgfbr2b, tll1, tm7sf2, tmed1a, tmod4, tmx2a, tpm4a, tpm4b, traf4b, tspan7, ttc36, ube2d2, uck1, ucp2, vat1, wasf2, wsb1, zeb1b, zfp36l1a, ZNF207 (PMID 20530235)
- abcc4, agr2, aldh8a1, angptl7, apoa4b.1, apobb.1, apom, aqp3a, aqp8a.1, atp2a1, bco1, bhmt, bmper, ca2, ca8, cacna1aa, cdo1, chtf18, cnmd, col2a1a, col9a2, cxcl12b, dhfr, dld, dnmt1, efemp2b, egln3, ela3l, esco2, fbp1b, fbxo5, fetub, foxm1, fzd10, gatm, gins2, glipr2l, gpd1b, hao1, hsd11b1la, icn, icn2, isl2a, krcp, krt5, lhx9, maoa, mcm2, msh2, msx1b, mybl2b, mycn, myh9a, myoc, ndc80, pah, pknox2, pola2, pold1, pold2, ppp1r14aa, prkcbb, ptgdsb.1, rab32a, rad51, rdh1, rfc4, rgs5a, rtkn2, scamp2l, sccpdha.1, serpina1l, serpinf2a, shbg, slc20a1a, slc2a2, sox11a, sult2st2, suv39h1b, tbx15, tdo2a, thy1, tmsb, trps1, uox, vipb, vtnb, wdhd1 (PMID 18230668)
- aldh6a1, and1, and2, atp2a1l, cavin4a, cdnf, ckma, cryba2a, cryba4, crybb1, crybb1l1, crybb1l2, crygmx, dct, epd, epyc, eya2, gch2, igfn1.1, islr2, lim2.3, lim2.4, lin7b, lrrn1, mipb, msrb3, mybpc3, mylpfb, npsn, otpa, pfkma, pgm1, phex, ryr3, tmem229b, xdh (PMID 23774253)
- abca1b, aldoab, anpepb.1, apoc2, cyp19a1b, cyp1b1, dgat1a, gpib, hkdc1, hsd17b12b, idh1, rbp3, mfsd2aa, pdha1a, pgam2, pgk1, vsx1 (PMID 30248606)
- atp1b1a, col1a2, cpt1aa, fmnl3, foxb1a, foxd5, ift172, npr3, ptgs2a, tph1b (PMID 37207909)
- cdx1a, eve1 (PMID 36375755)
- dlx5a, lhx8a (PMID 32553615)
- isl1a, nkx2-5 (PMID 40504024)
- cyp20a1 (PMID 26853319)
- il10 (PMID 32109521)
- ptgs2a (PMID 16699180)
- tbx1 (PMID 16323078)

The compound results in increased expression of mRNA:
- acadvl, acy3.1, add3a, adka, ALDH2, ankrd10a, arhgef1, arl6ip5a, atf3, atp1b1a, bco1, calr, carm1, ccdc85ca, ccnq, cdc42l2, cdh11, cebpd, crabp2a, cygb1, derl1, dhrs3b, dixdc1a, DNMT3B, dnmt3bb.1, ech1, elmo1, elp4, eya2, fam107b, fgfr4, foxc1b, fzd8b, gas1a, gipc2, gja1b, glula, gsk3ba, gulp1a, her8a, hes4, hoxa1a, hoxa3a, hspb7, id3, igf2b, ing1, inhbb, itgb1b.2, jun, kctd15a, klf12a, klf2a, klf2b, lbx2, ldlra, ldlrap1a, lgals3b, limk2, mafb, mafbb, map4k2, marcksl1a, mbtps1, mdka, meox1, micall2b, mid1ip1l, septin9a, MSI2, mtmr8, mycb, mylipa, myt1a, nck2a, nr2f1a, nr2f2, nr2f6b, nucb2b, pax6b, pbx3b, pbx4, pdia4, per2, phc2b, pla2g4aa, polr3c, polr3gla, ppdpfb, ppp1r13l, prmt7, ptmaa, quob, rab20, rac1a, rarga, RBP1, relt, rgs4, rhoab, rnd1a, sav1, scd, sdf2l1, sestd1, sh3gl3b, slc20a1a, slit2, smpd4, socs3b, sox11a, st3gal4, stom, sulf1, syt1a, tefa, tenm3, tent5c, tgfb2, tlcd4b, tmbim1a, tmem229b, tnfaip8l3, tnfsf10l, tpst1, tsc22d3, vmp1, wdr82, wnt4, ypel3, zfand5a (PMID 20530235)
- acvr1ba, add3a, auts2a, badb, bcl6ab, bhlhe40, bnip2, c1qtnf5, cdc42ep4a, cdh2, cdkn1ca, cel.1, ch25hl1.1, clu, crestin, cyp1c1, cyp26b1, cyp2ad2, cyp2p6, dab2, dhrs3a, drl, dusp4, edn1, ednraa, emp2, exoc6b, fabp6, fgg, fli1, fn1b, foxg1b, gas6, glulb, gsc, gstt1b, hhip, hoxb2a, hoxb3a, hoxb5a, hoxb5b, hsp90b1, igfbp1b, igfbp5b, insra, irf9, irx4a, lgals3bp.1, magi1b, meis2b, mpped2, mvp, nectin3b, nr0b2a, nr2f5, p2rx4a, pbx1a, pcdh10a, pcdh10b, pdia6, raraa, rgs7bpb, rhbg, rxrga, sfrp1a, stat3, tat, tbx2b, tbx5a, tgm2b, tnfrsf1a, tnfrsfa (PMID 18230668)
- ackr3b, adarb1a, atp6v0d1, bmi1a, bmp1a, cyp26c1, dusp6, fgf8a, foxi1, fzd4, hapln1b, hnf1ba, inpp5ka, josd2, klf6a, lpar6a, meis1b, meis2a, myo1cb, myt1a, npr2, nr2f1a, pax8, psmd7, ripply3, skib, slmapa, sp7 (PMID 37207909)
- akr1a1a, aldh9a1b, aldoaa, gpx3, gstp1.1, gstt1a, lap3, odc1, opn1lw1, opn1mw2, opn4a, osbpl7, pfkma, pfkmb, pklr, prph2lb, rdh10b, rlbp1b, rpe65a, rrm2, spns1, srd5a2a, ugt1a1, ugt5g1 (PMID 30248606)
- angptl4, cdx4, fgf17, he1.3 (PMID 23774253)
- hoxb1a, hoxb1b, meis3, znf703 (PMID 14757516)
- chrd, dlx2b, hoxa2b (PMID 36375755)
- il17a/f3, il1b, il22 (PMID 32109521)
- bmp2k, tyr (PMID 32553615)
- hnf1ba, hoxd4a (PMID 16102743)
- cyp26a1 (PMID 16885356)
- opn1lw2 (PMID 16197938)
- pck1 (PMID 17446233)
- tfap2a (PMID 14534139)
- tshz1 (PMID 17035100)
- wnt2ba (PMID 16790478)

The compound affects the expression of mRNA:
- ccdc85b, cyp26a1, dixdc1a, fgf8a, foxb1a, gdpd3a, lmo4a, map1b, pax8 (PMID 37451652)
- atp2b4, cyp1a, fabp2, prss1 (PMID 18230668)
- dlc, her1, her7 (PMID 17098223)
- cyp26b1, cyp26c1 (PMID 17164423)
- rarga (PMID 23774253)

The compound results in increased expression of protein:
- fgf17, fgf8a, myl1, myod1, myog, twist1a (PMID 16316642)
- cyp26a1 (PMID 18398471)

The compound results in decreased expression of protein:
- myf5 (PMID 16316642)

Interactions in context:
- [the compound co-treated with 6-formylindolo(3,2-b)carbazole co-treated with GW 3965] results in increased expression of ABCA1A mRNA (PMID 32109521)
- [the compound co-treated with GW 3965] results in increased expression of ABCA1A mRNA (PMID 32109521)
- ALDH1A2 protein mutant form inhibits the reaction [the compound results in increased expression of TSHZ1 mRNA] (PMID 17035100)
- APC protein affects the chemical synthesis of the compound (PMID 16938888)
- APC protein affects the metabolism of the compound (PMID 16885356)
- the compound inhibits the reaction [APC gene mutant form results in increased expression of CEBPB mRNA] (PMID 16699180)
- [GW 3965 co-treated with the compound co-treated with 6-formylindolo(3,2-b)carbazole] results in increased expression of CYP1A mRNA (PMID 32109521)
- [the compound co-treated with 6-formylindolo(3,2-b)carbazole] results in increased expression of CYP1A mRNA (PMID 32109521)
- CYP26C1 protein affects the metabolism of the compound (PMID 16455818)
- [6-formylindolo(3,2-b)carbazole co-treated with the compound co-treated with GW 3965] results in increased expression of IFNG1 mRNA (PMID 32109521)
- [the compound co-treated with GW 3965] results in increased expression of IFNG1 mRNA (PMID 32109521)
- GW 3965 promotes the reaction [the compound results in decreased expression of IL10 mRNA] (PMID 32109521)
- 6-formylindolo(3,2-b)carbazole inhibits the reaction [the compound results in increased expression of IL17A/F3 mRNA] (PMID 32109521)
- [GW 3965 co-treated with 6-formylindolo(3,2-b)carbazole] inhibits the reaction [the compound results in increased expression of IL17A/F3 mRNA] (PMID 32109521)
- GW 3965 inhibits the reaction [the compound results in increased expression of IL17A/F3 mRNA] (PMID 32109521)
- 6-formylindolo(3,2-b)carbazole inhibits the reaction [the compound results in increased expression of IL22 mRNA] (PMID 32109521)
- [GW 3965 co-treated with the compound] results in increased expression of IL22 mRNA (PMID 32109521)
- the compound binds to and results in increased activity of RARAA protein (PMID 16839186)
- the compound binds to and results in increased activity of RARAB protein (PMID 16839186)
- the compound binds to and results in increased activity of RARG protein (PMID 16839186)
- RETSAT protein results in increased oxidation of the compound (PMID 17253779)
- [6-formylindolo(3,2-b)carbazole co-treated with the compound] results in increased expression of TNFA mRNA (PMID 32109521)
- [GW 3965 co-treated with 6-formylindolo(3,2-b)carbazole co-treated with the compound] results in increased expression of TNFA mRNA (PMID 32109521)
- [GW 3965 co-treated with the compound] results in increased expression of TNFA mRNA (PMID 32109521)

Effects on cell and tissue processes:
- the compound affects anatomical structure morphogenesis, in Embryo, Nonmammalian, Heart (PMID 36375755)
- the compound affects anatomical structure morphogenesis, in Embryo, Nonmammalian, Pericardium (PMID 36375755)
- the compound affects anatomical structure morphogenesis, in Embryo, Nonmammalian, Tail (PMID 36375755)
- the compound affects blood circulation, in Embryo, Nonmammalian, Cardiovascular System (PMID 36375755)
- the compound results in decreased cardiac chamber development, in Embryo, Nonmammalian, Heart (PMID 40504024)
- Acetylcysteine inhibits the reaction [[[Atrazine affects cellular response to chemical stimulus] which results in decreased metabolism of the compound] which results in increased abundance of the compound], in Hepatocytes, Cell Line, Intracellular Space (PMID 35608517)
- [Atrazine affects cellular response to chemical stimulus] which affects the metabolism of the compound, in Hepatocytes, Cell Line, Intracellular Space (PMID 35608517)
- [[Atrazine affects cellular response to chemical stimulus] which affects the metabolism of the compound] which results in decreased abundance of Alitretinoin, in Hepatocytes, Cell Line, Intracellular Space (PMID 35608517)
- [Atrazine affects cellular response to chemical stimulus] which results in decreased metabolism of the compound, in Hepatocytes, Cell Line, Intracellular Space (PMID 35608517)
- [[Atrazine affects cellular response to chemical stimulus] which results in decreased metabolism of the compound] which results in increased abundance of the compound, in Hepatocytes, Cell Line, Intracellular Space (PMID 35608517)
- [Atrazine affects cellular response to chemical stimulus] which results in increased abundance of the compound, in Hepatocytes, Cell Line, Intracellular Space (PMID 35608517)
- [clothianidin affects cellular response to chemical stimulus] which results in decreased metabolism of the compound, in Hepatocytes, Cell Line, Intracellular Space (PMID 35608517)
- [[clothianidin affects cellular response to chemical stimulus] which results in decreased metabolism of the compound] which results in increased abundance of the compound, in Hepatocytes, Cell Line, Intracellular Space (PMID 35608517)
- [clothianidin affects cellular response to chemical stimulus] which results in increased abundance of the compound, in Hepatocytes, Cell Line, Intracellular Space (PMID 35608517)
- [Glyphosate affects cellular response to chemical stimulus] which results in decreased metabolism of the compound, in Hepatocytes, Cell Line, Intracellular Space (PMID 35608517)
- [[Glyphosate affects cellular response to chemical stimulus] which results in decreased metabolism of the compound] which results in increased abundance of the compound, in Hepatocytes, Cell Line, Intracellular Space (PMID 35608517)
- [Glyphosate affects cellular response to chemical stimulus] which results in increased abundance of the compound, in Hepatocytes, Cell Line, Intracellular Space (PMID 35608517)
- [imidacloprid affects cellular response to chemical stimulus] which results in decreased metabolism of the compound, in Hepatocytes, Cell Line, Intracellular Space (PMID 35608517)
- [[imidacloprid affects cellular response to chemical stimulus] which results in decreased metabolism of the compound] which results in increased abundance of the compound, in Hepatocytes, Cell Line, Intracellular Space (PMID 35608517)
- [imidacloprid affects cellular response to chemical stimulus] which results in increased abundance of the compound, in Hepatocytes, Cell Line, Intracellular Space (PMID 35608517)
- [Ketoconazole affects cellular response to chemical stimulus] which results in decreased metabolism of the compound, in Hepatocytes, Cell Line, Intracellular Space (PMID 35608517)
- [[Ketoconazole affects cellular response to chemical stimulus] which results in decreased metabolism of the compound] which results in increased abundance of the compound, in Hepatocytes, Cell Line, Intracellular Space (PMID 35608517)
- [Ketoconazole affects cellular response to chemical stimulus] which results in increased abundance of the compound, in Hepatocytes, Cell Line, Intracellular Space (PMID 35608517)
- [R 115866 affects cellular response to chemical stimulus] which results in decreased metabolism of the compound, in Hepatocytes, Cell Line, Intracellular Space (PMID 35608517)
- [[R 115866 affects cellular response to chemical stimulus] which results in decreased metabolism of the compound] which results in increased abundance of the compound, in Hepatocytes, Cell Line, Intracellular Space (PMID 35608517)
- [R 115866 affects cellular response to chemical stimulus] which results in increased abundance of the compound, in Hepatocytes, Cell Line, Intracellular Space (PMID 35608517)
- [Thiamethoxam affects cellular response to chemical stimulus] which results in decreased metabolism of the compound, in Hepatocytes, Cell Line, Intracellular Space (PMID 35608517)
- [[Thiamethoxam affects cellular response to chemical stimulus] which results in decreased metabolism of the compound] which results in increased abundance of the compound, in Hepatocytes, Cell Line, Intracellular Space (PMID 35608517)
- [Thiamethoxam affects cellular response to chemical stimulus] which results in increased abundance of the compound, in Hepatocytes, Cell Line, Intracellular Space (PMID 35608517)
- 4-(2-(5,6-dihydro-5,5-dimethyl-8-(2-phenylethynyl)naphthalen-2-yl)ethen-1-yl)benzoic acid inhibits the reaction [the compound affects embryo development], in Embryo, Nonmammalian, Animal Fins (PMID 25725299)
- the compound affects embryo development, in Embryo, Nonmammalian, Pericardium (PMID 25725299, 36375755)
- the compound affects embryo development, in Embryo, Nonmammalian, Animal Fins (PMID 25725299)
- the compound affects embryo development, in Embryo, Nonmammalian, Yolk Sac (PMID 36375755)
- the compound affects embryo development, in Embryo, Nonmammalian, Spine (PMID 36375755)
- the compound affects embryo development, in Embryo, Nonmammalian, Heart (PMID 36375755)
- the compound results in decreased embryonic heart tube development, in Embryo, Nonmammalian, Heart (PMID 40504024)
- the compound affects eye development, in Embryo, Nonmammalian, Eye (PMID 36375755)
- the compound affects fin development, in Embryo, Nonmammalian, Animal Fins (PMID 36375755)
- the compound results in decreased hatching, in Embryo, Nonmammalian (PMID 36375755)
- the compound affects head morphogenesis, in Embryo, Nonmammalian, Head (PMID 36375755)
- the compound results in decreased heart looping, in Embryo, Nonmammalian, Heart (PMID 40504024)
- the compound results in decreased notochord morphogenesis, in Notochord (PMID 24136191)

Compound: Tretinoin (MeSH D014212)
